7,8-benzoquinoline
Homo sapiens, Comparative Toxicogenomics Database, MeSH C117298

7,8-benzoquinoline results in increased activity of protein:
- CFTR, KCNE3, KCNN4, KCNQ1 (PMID 12967937)

Interactions in context:
- 7,8-benzoquinoline promotes the reaction [CFTR protein affects the secretion of Chlorides] (PMID 12967937)
